Pathway figure: TGFB signaling in fibroblasts
Paper: Antifibrotic therapies to control cardiac fibrosis. Zhaobo Fan, et al. Biomater Res. 2016;20:13. PMC4879750, Fig. 1
Candidate Homo sapiens genes, from OCR of the figure and alias matching: NOX4, SMAD4, SMAD3

Caption: TGF-β signaling in fibroblasts. Latent TGF-β binds to its type I and II receptors, and activates the canonical Smad3/4 pathway and the noncanonical TGF-β–activated kinase-1 (TAK1)/p38/c-Jun N-terminal kinase (JNK) and NADPH oxidase 4 (NOX4)/reactive oxygen species (ROS) pathway resulting in induction of fibrogenic genes, such as α-smooth muscle actin (α-SMA) and collagen. (Reprinted from Leask A. [])
